Organism: Homo sapiens
Source: miRTarBase
Content: experimentally tested microRNA to target interactions; genes are those of the organism named

Repressed targets with strong evidence (14):
- APOA5 (apolipoprotein A5): Luciferase reporter assay; PMID 24387992
- FLOT1 (flotillin 1): Luciferase reporter assay, Western blot, qRT-PCR (site GCCCUCACAGAUGCCCAGCCUCA, 5'GCCCUCACAGAUGCCCAGCCUCA3'); PMID 26807169
- FZD7 (frizzled class receptor 7): Luciferase reporter assay, qRT-PCR, Western blot (site AAAACAUAAUGUCUUCAGCCUCA, AAAACAUAAUGUCUUGACCGUGA); PMID 28364602
- HECTD1 (HECT domain E3 ubiquitin protein ligase 1): Luciferase reporter assay, Western blotting, Microarray, Immunoprecipitaion (IP), Immunohistochemistry (IHC), qRT-PCR; PMID 32675746
- HIF3A (hypoxia inducible factor 3 subunit alpha): Luciferase reporter assay, Western blot, qRT-PCR; PMID 24927770
- HMGA2 (high mobility group AT-hook 2): Luciferase reporter assay, qRT-PCR, Western blot; PMID 26239806
- KRT17 (keratin 17): Luciferase reporter assay, Western blotting, qRT-PCR (site AGUCUCCGGCCUCUCCAGCCUCA); Luciferase reporter assay, Western blotting, qRT-PCR, Immunoprecipitaion (IP), in vitro cullelar assays, Flow cytometry (site AGUCUCCGGCCUCUCCAGCCUCA); PMID 35706019, 38434984
- LINC00488 (long independently transcribed non-coding RNA 488): Luciferase reporter assay, qRT-PCR; PMID 33376519
- MUC1 (mucin 1, cell surface associated): Luciferase reporter assay, Western blotting, Microarray, Immunohistochemistry (IHC), qRT-PCR; PMID 32675746
- PPARGC1A (PPARG coactivator 1 alpha): Luciferase reporter assay (site CAGCCUCA, GUCGGACA); PMID 27010860
- PRRX1 (paired related homeobox 1): Immunohistochemistry (IHC), Luciferase reporter assay, qRT-PCR, Western blotting (site agGUUUUUCCAUCAGCCUCu); PMID 33620119
- STC2 (stanniocalcin 2): Luciferase reporter assay, qRT-PCR, Western blot; PMID 26722415
- UGT2B10 (UDP glucuronosyltransferase family 2 member B10): Luciferase reporter assay, qRT-PCR; PMID 31554697
- UGT2B7 (UDP glucuronosyltransferase family 2 member B7): Luciferase reporter assay, qRT-PCR; PMID 31554697

Tested and not found to be a functional target (1):
- TP53 (tumor protein p53): qRT-PCR; PMID 20542001

Weak evidence from HITS-CLIP, PMID 19536157 (2):
DFFB, ZBTB8A

Weak evidence from HITS-CLIP, PMID 22927820 (3):
EIF2AK2, SYT15, ZNF674

Weak evidence from HITS-CLIP, PMID 23313552 (119):
ACBD7, ACOT2, AGBL5, AKNA, ALG10B, ANKRD40, AP1S3, APOL6, ARL10, AS3MT, ATP6V0D2, BPNT1, C1orf174, C3, C5AR2, C6orf141, CACNG8, CAMLG, CD300LG, CDC73, CLCC1, CRIPT, CYCS, DARS2, DENR,
DHODH, DNAJC28, DTD2, EIF2S3, ERN1, EVI5, FBXO45, GABPB1, GEMIN4, GLUL, GOLGA3, GPKOW, GSTCD, GTPBP10, GXYLT2, HEXIM1, HJURP, IKBKG, KIAA1328, LIN9, LLGL1, LPCAT1, MAPKAPK5, MED16, MICA,
MOB3A, MRI1, MRNIP, MRPS30, MSL2, MYADM, NDEL1, NDUFS5, NEK9, NOTO, NUP35, PACS2, PAK1IP1, PARP2, PDP2, PER2, PLA2G4A, PLCXD1, PLEKHG2, PNO1, POLR1E, POPDC1, PPIL4, PSMC4, PURB,
QDPR, RAB13, RAB4A, RGS9BP, RNASEH2B, RPF2, SCARF1, SCNM1, SEPHS1, SIKE1, SIRAL2, SLC27A1, SLC35D2, SLC36A2, SLC60A1, SLX4IP, SOAT1, SPAST, SPINDOC, SRD5A1, STEEP1, TAF8, TCF23, TERF2, TES,
TFDP2, TMCO1, TMEM216, TPM3, TXNDC16, UMPS, UQCR11, WDR73, WNK1, WSB1, ZBTB8B, ZMYM1, ZNF33A, ZNF460, ZNF566, ZNF589, ZNF695, ZNF99, ZSWIM1

Weak evidence from HITS-CLIP, PMID 23706177 (31):
ABHD15, AGXT2, ARL8B, CASP8, COX6B1, DTX3L, EIF4A3, EMILIN2, EVC, EXOSC2, GSR, ITGA3, PABPC1, PAQR7, PGPEP1, PHACTR4, PLEKHB2, PRIM2, PRXL2C, RFC2, RPL27A, SAR1A, SLC11A2, SLC15A1, SLC19A3,
SLC38A7, SNRPD1, STAT2, ZNF584, ZNF638, ZNF738

Weak evidence from HITS-CLIP, PMID 23824327 (135):
SNX27, ZNF623, KLHL23, FBXW2, SSBP2, CCDC77, GALNT2, TMEM185B, PLEKHA1, MRPL49, MUC20, DNAH9, SNX9, KLHL21, MGAM, TRAF1, CEP43, SHOC2, NUP85, LY6G5B, TIAL1, NLRC3, CRCP, ZNF681, WIZ,
LINC00598, BROX, STX7, TNPO3, TBC1D19, NMUR1, CENPN, ULBP3, BLOC1S3, ARSA, ZNF665, TRIM65, TASOR, SLC10A6, ZNF581, ZNF766, ZNF669, SLC30A6, MANSC1, MRPS16, OGFRL1, ICAM1, PLCE1, GPR75, CCL22,
DCTN6, ATL3, ZNF749, SHOX, ZNF639, RPP38-DT, HUS1, MBL2, BAZ2A, YIPF4, PGAM5, GSPT1, ANP32E, ZNF124, SYNJ2, THAP1, GRSF1, SMAD9, EXOSC6, PATJ, ZNF583, TMEM59, RPH3AL, TMTC1, CDKAL1,
PDE12, TRUB2, NPR1, PPEF2, IPCEF1, ABHD17B, ZNF585B, CRKL, RRM2, APTX, ZNF607, NRXN3, TRPM7, ENTPD5, RAB36, SIGLEC14, IRGQ, NDRG3, MPPE1, ABCF1, CLPB, LRRC47, CHMP1B, SLC16A4, ZNF556,
ZNF891, ANGPT4, MIDEAS, IGF1, ARSK, TRAPPC2, RABAC1, CHORDC1, CARD6, RPL28, ARL5A, ZNF557, SYNJ2BP, FOSL2, POLR3K, PCDHA6, TVP23C, LIPC, POLR1G, PTRH2, AQP6, FBXW8, ZNF770, UGGT1, MICOS10,
MAK, NAV1, ZNF43, PDPN, NR2F6, CDK19, TMEM170A, ZNF701, UQCRQ, ZNF783

Weak evidence from HITS-CLIP, PMID 24374217 (30):
- ABCA2 (ATP binding cassette subfamily A member 2)
- GBF1 (golgi brefeldin A resistant guanine nucleotide exchange factor 1)
- GIGYF1 (GRB10 interacting GYF protein 1)
- KIF5C (kinesin family member 5C)
- DYNC1H1 (dynein cytoplasmic 1 heavy chain 1)
- CC2D1A (coiled-coil and C2 domain containing 1A)
- BAZ2B (bromodomain adjacent to zinc finger domain 2B)
- CDC42BPA (CDC42 binding protein kinase alpha)
- USP34 (ubiquitin specific peptidase 34)
- RAD23B (RAD23 nucleotide excision repair protein B)
- C2CD4A (C2 calcium dependent domain containing 4A)
- CZIB (CXXC motif containing zinc binding protein)
- MLEC (malectin)
- LPIN1 (lipin 1)
- PCSK1 (proprotein convertase subtilisin/kexin type 1)
- XPO1 (exportin 1)
- ZCRB1 (zinc finger CCHC-type and RNA binding motif containing 1)
- ARHGEF3 (Rho guanine nucleotide exchange factor 3)
- PLEKHA6 (pleckstrin homology domain containing A6)
- SLC39A9 (solute carrier family 39 member 9)
- TRAFD1 (TRAF-type zinc finger domain containing 1)
- DNAJC3 (DnaJ heat shock protein family (Hsp40) member C3)
- CPE (carboxypeptidase E)
- SYNE2 (spectrin repeat containing nuclear envelope protein 2)
- GFPT1 (glutamine--fructose-6-phosphate transaminase 1)
- GOLM2 (golgi membrane protein 2)
- DOT1L (DOT1 like histone lysine methyltransferase)
- ITCH (itchy E3 ubiquitin protein ligase)
- USP22 (ubiquitin specific peptidase 22)
- UBE2O (ubiquitin conjugating enzyme E2 O)

Weak evidence from HITS-CLIP, PMID 27418678 (8):
- SHISA2 (shisa family member 2)
- NRIP3 (nuclear receptor interacting protein 3)
- SLC25A53 (solute carrier family 25 member 53)
- MATN3 (matrilin 3)
- STX4 (syntaxin 4)
- CEP126 (centrosomal protein 126)
- CASTOR2 (cytosolic arginine sensor for mTORC1 subunit 2)
- LPP (LIM domain containing preferred translocation partner in lipoma)

Weak evidence from PAR-CLIP, PMID 20371350 (7):
CCNT1, DFFA, DGAT2, DNAH10OS, EXOC8, RAP1GAP2, TPCN2

Weak evidence from PAR-CLIP, PMID 21572407 (15):
MRE11, SLFN12L, PPM1L, SLC24A4, GLCE, SLC2A5, ARHGDIA, HOXB3, MCF2L2, GDE1, HEYL, ATP11C, RBM38, SIGLEC9, KIAA0408

Weak evidence from PAR-CLIP, PMID 22012620 (2):
- TFCP2L1 (transcription factor CP2 like 1)
- ZNF81 (zinc finger protein 81)

Weak evidence from PAR-CLIP, PMID 22100165 (12):
- ALX1 (ALX homeobox 1)
- CKS1B (CDC28 protein kinase regulatory subunit 1B)
- GAGE1 (G antigen 1)
- HDIP1 (HDAC and MIER1 interacting protein 1)
- KIF6 (kinesin family member 6)
- PLEKHG4B (pleckstrin homology and RhoGEF domain containing G4B)
- POFUT1 (protein O-fucosyltransferase 1)
- RIMS4 (regulating synaptic membrane exocytosis 4)
- SSH3 (slingshot protein phosphatase 3)
- TSPAN15 (tetraspanin 15)
- ZNF439 (zinc finger protein 439)
- ZNF774 (zinc finger protein 774)

Weak evidence from PAR-CLIP, PMID 23446348 (37):
- ACTG1 (actin gamma 1)
- AGAP9 (ArfGAP with GTPase domain, ankyrin repeat and PH domain 9)
- AK4 (adenylate kinase 4)
- ARHGAP11A (Rho GTPase activating protein 11A)
- ATP13A4 (ATPase 13A4)
- BIRC5 (baculoviral IAP repeat containing 5)
- C1orf210 (chromosome 1 open reading frame 210)
- CSNK2A1 (casein kinase 2 alpha 1)
- CSTF1 (cleavage stimulation factor subunit 1)
- DNA2 (DNA replication helicase/nuclease 2)
- ESPL1 (extra spindle pole bodies like 1, separase)
- GPT2 (glutamic--pyruvic transaminase 2)
- HACD2 (3-hydroxyacyl-CoA dehydratase 2)
- HASPIN (histone H3 associated protein kinase)
- HECA (HECA ribonucleoprotein granule regulator)
- IKZF3 (IKAROS family zinc finger 3)
- IRAK4 (interleukin 1 receptor associated kinase 4)
- KLLN (killin, p53 regulated DNA replication inhibitor)
- LHPP (phospholysine phosphohistidine inorganic pyrophosphate phosphatase)
- MAP7D1 (MAP7 domain containing 1)
- PPP1R15B (protein phosphatase 1 regulatory subunit 15B)
- PRIM1 (DNA primase subunit 1)
- PYCARD (PYD and CARD domain containing)
- RSRC1 (arginine and serine rich coiled-coil 1)
- SLC25A45 (solute carrier family 25 member 45)
- SLC35F1 (solute carrier family 35 member F1)
- SLIT1 (slit guidance ligand 1)
- SLPI (secretory leukocyte peptidase inhibitor)
- SYTL3 (synaptotagmin like 3)
- TMEM145 (transmembrane protein 145)
- TSLIG1 (tRNA splicing ligase complex subunit 1)
- UBXN2A (UBX domain protein 2A)
- VPS26C (VPS26 endosomal protein sorting factor C)
- ZCCHC8 (zinc finger CCHC-type containing 8)
- ZNF587 (zinc finger protein 587)
- ZNF641 (zinc finger protein 641)
- ZNF805 (zinc finger protein 805)

Weak evidence from PAR-CLIP, PMID 23592263 (36):
ADM SERBP1 CD4 GON7 SLC35E3 KLHDC8A EGF CRISPLD2 TBXA2R SMARCD1 URM1 ZNF500 C1D STK17B LRFN1 TSR1 MTMR10 DDN CRY2 RFT1 HSP90B1 PSD4 PNMA8B RNF126 FAABTP
FBXL18 TMBIM6 LRP10 MDM4 LIX1L MRPL12 KIAA1191 CDCP1 TSTD2 SUMF2 DVL3

Weak evidence from PAR-CLIP, PMID 26701625 (32):
AMBRA1, CDKN1A, CLEC17A, CLU, DLG5, DR1, EIF1AD, GPR107, GUK1, H2AC11, HOOK3, HSP90AB1, KIAA0513, LMNB2, LNX2, MEF2D, MROH1, NACC1, NFIC, NTSR1, PIGW, PLCD3, RRAS, S100A16, SETD7,
SH3GL1, SLC7A5, SRF, TEX261, TOLLIP, UNC93B1, WDTC1

Weak evidence from PAR-CLIP, PMID 27292025 (80):
- ABCB7 (ATP binding cassette subfamily B member 7)
- APOBEC3F (apolipoprotein B mRNA editing enzyme catalytic subunit 3F)
- ARMH3 (armadillo like helical domain containing 3)
- ATM (ATM serine/threonine kinase)
- ATOH8 (atonal bHLH transcription factor 8)
- BCKDK (branched chain keto acid dehydrogenase kinase)
- BTLA (B and T lymphocyte associated)
- CBY3 (chibby family member 3)
- CD209 (CD209 molecule)
- CGNL1 (cingulin like 1)
- CLDN12 (claudin 12)
- CPM (carboxypeptidase M)
- DTWD2 (DTW motif tRNA-uridine aminocarboxypropyltransferase 2)
- DYNC1LI2 (dynein cytoplasmic 1 light intermediate chain 2)
- F2 (coagulation factor II, thrombin)
- FDXACB1 (ferredoxin-fold anticodon binding domain containing 1)
- FYTTD1 (forty-two-three domain containing 1)
- GNAI3 (G protein subunit alpha i3)
- GNE (glucosamine (UDP-N-acetyl)-2-epimerase/N-acetylmannosamine kinase)
- GNL3L (G protein nucleolar 3 like)
- GPR63 (G protein-coupled receptor 63)
- GTF3C6 (general transcription factor IIIC subunit 6)
- HAUS3 (HAUS augmin like complex subunit 3)
- HOMEZ (homeobox and leucine zipper encoding)
- IRAK2 (interleukin 1 receptor associated kinase 2)
- KIF3A (kinesin family member 3A)
- KNL1 (kinetochore scaffold 1)
- KRTAP9-6 (keratin associated protein 9-6)
- LPXN (leupaxin)
- MAPK1IP1L (mitogen-activated protein kinase 1 interacting protein 1 like)
- MED7 (mediator complex subunit 7)
- MISO1 (mitochondrial inner membrane subdomain organizer 1)
- MMS22L (MMS22 like, DNA repair protein)
- MSMO1 (methylsterol monooxygenase 1)
- MTPAP (mitochondrial poly(A) polymerase)
- MXRA7 (matrix remodeling associated 7)
- NFAT5 (nuclear factor of activated T cells 5)
- NPFFR1 (neuropeptide FF receptor 1)
- NT5DC3 (5'-nucleotidase domain containing 3)
- NUP205 (nucleoporin 205)
- POFUT2 (protein O-fucosyltransferase 2)
- POLR1A (RNA polymerase I subunit A)
- PPFIBP1 (PPFIB scaffold protein 1)
- PPP1R15A (protein phosphatase 1 regulatory subunit 15A)
- PSD (pleckstrin and Sec7 domain containing)
- PTGR2 (prostaglandin reductase 2)
- PTK6 (protein tyrosine kinase 6)
- QSOX1 (quiescin sulfhydryl oxidase 1)
- RASA4 (RAS p21 protein activator 4)
- RASSF9 (Ras association domain family member 9)
- RBM4B (RNA binding motif protein 4B)
- RFLNB (refilin B)
- RIF1 (replication timing regulatory factor 1)
- RNF125 (ring finger protein 125)
- RTL8C (retrotransposon Gag like 8C)
- SERTAD1 (SERTA domain containing 1)
- SETD9 (SET domain containing 9)
- SH3RF2 (SH3 domain containing ring finger 2)
- SHMT1 (serine hydroxymethyltransferase 1)
- SLC41A2 (solute carrier family 41 member 2)
- SP140L (SP140 like nuclear body protein)
- SRSF7 (serine and arginine rich splicing factor 7)
- STEAP2 (STEAP2 metalloreductase)
- STYX (serine/threonine/tyrosine interacting protein)
- TBC1D24 (TBC1 domain family member 24)
- TBCCD1 (TBCC domain containing 1)
- TMED10 (transmembrane p24 trafficking protein 10)
- TMPRSS4 (transmembrane serine protease 4)
- TNFRSF13C (TNF receptor superfamily member 13C)
- TRMT2B (tRNA methyltransferase 2B)
- TTL (tubulin tyrosine ligase)
- TYRO3 (TYRO3 protein tyrosine kinase)
- VCAM1 (vascular cell adhesion molecule 1)
- WFDC8 (WAP four-disulfide core domain 8)
- WT1 (WT1 transcription factor)
- ZNF101 (zinc finger protein 101)
- ZNF329 (zinc finger protein 329)
- ZNF699 (zinc finger protein 699)
- ZNF790 (zinc finger protein 790)
- ZSCAN22 (zinc finger and SCAN domain containing 22)

microRNA: hsa-miR-485-5p
